# Tamibarotene
KEGG compound C12864
Also called: Am 80

Properties
  Formula: C22H25NO3
  Exact mass: 351.1834
  Mol weight: 351.44

Comment
  Same as: D01418

Cross-references
  CAS: 94497-51-5
  PubChem: 583253
  ChEBI: 32181
  PDB-CCD: A80[PDBj]
  J-GLOBAL: J227.635F
